Phytate Biosynthesis (MetaCyc pathway class)

ModelSEED biochemistry holds 19 reactions in this class.

Broader classes: Cyclitol Biosynthesis; Sugar Alcohol Biosynthesis; Sugar Derivative Biosynthesis; Secondary Metabolite Biosynthesis

Pathways whose reactions all fall in this class (6):
- 1D-myo-inositol hexakisphosphate biosynthesis I (from Ins(1,4,5)P3) (5 reactions)
- 1D-myo-inositol hexakisphosphate biosynthesis II (mammalian) (5 reactions)
- 1D-myo-inositol hexakisphosphate biosynthesis III (Spirodela polyrrhiza) (8 reactions)
- 1D-myo-inositol hexakisphosphate biosynthesis IV (Dictyostelium) (8 reactions)
- 1D-myo-inositol hexakisphosphate biosynthesis V (from Ins(1,3,4)P3) (5 reactions)
- superpathway of 1D-myo-inositol hexakisphosphate biosynthesis (plants) (8 reactions)